Reproduction

Organism: Homo sapiens
Source: Reactome R-HSA-1474165; GO: multicellular organismal reproductive process (GO:0048609)

Human reproduction mixes the genomes of two individuals, creating a new organism. The offspring individuals produced by sexual reproduction differ from their parents and from their siblings. Reproduction includes the reproductive system, sperm and egg production (haploid cells), fertilization, and the early stages embryo development.

Sub-pathways:
- Specification of primordial germ cells
- Fertilization
- Meiosis

Genes (sub-pathways included) (127): ACD, ACR, ADAM2, ADAM20, ADAM21, ADAM30, ATM, ATR, B4GALT1, BLM, BMP4, BRCA1, BRCA2, CATSPER1, CATSPER2, CATSPER3, CATSPER4, CATSPERB, CATSPERD, CATSPERG, CBFA2T2, CD9, CDK2, CDK4, CXCR4, DIDO1, DMC1, EOMES, FIGNL1, FIRRM, FKBP6, H2AB1, H2AC14, H2AC18, H2AC20, H2AC4, H2AC6, H2AC7, H2AJ, H2AX, H2AZ2, H2BC1, H2BC11, H2BC12, H2BC12L, H2BC13, H2BC14, H2BC15, H2BC17, H2BC21, H2BC26, H2BC3, H2BC4, H2BC5, H2BC9, H3-3A, H3-4, H3C1, H3C15, H4C1, HSPA2, HVCN1, IZUMO1, IZUMO2, IZUMO3, IZUMO4, KCNU1, LMNA, LMNB1, MLH1, MLH3, MND1, MRE11, MSH4, MSH5, NANOG, NANOS3, NBN, OVGP1, PDPN, POT1, POU5F1, PRDM1, PRDM9, PSMC3IP, RAD21, RAD50, RAD51, RAD51C, RBBP8, REC8, RPA1, RPA2, RPA3, SMC1A, SMC1B, SMC3, SOX17, SPAM1, SPO11, STAG1, STAG2, STAG3, SUN1, SUN2, SYCE1, SYCE2, SYCE3, SYCP1, SYCP2, SYCP3, SYNE1, SYNE2, TERF1, TERF2, TERF2IP, TET2, TEX12, TEX15, TFAP2C, TINF2, TOP3A, UBE2I, ZP1, ZP2, ZP3, ZP4